CTSC (cathepsin C)
Signalling relations curated in SPIKE. Organism: Homo sapiens.

- Member of: Cathepsin B-related (family)
- Upstream: MIR204 inhibits (-) CTSC. real time RT-PCR [Lee 2010, PMID 20369013]
- Upstream: MYC activates (+) CTSC by transcription regulation. MYC putative target genes [Zeller 2006, PMID 17093053]
- Interacts with: CTSC (IP) [PMID 17353931]; CTSC (IP) [PMID 17353931]; CST7 (IP) [PMID 18256700]